# PhnF regulon

Organism: Nocardia farcinica IFM 10152
Source: RegPrecise 3
Regulator type: Transcription factor
Size: 7 genes in 3 operons
Method: comparative genomics reconstruction; positions are relative to the first gene's start codon

Regulated operons:
- COG0665. Sites: ACTGGTCTATACCAAT at -78 (score 6); ATAGGTCTAGACCATT at -31 (score 5.4). Genes: COG0665 (nfa35260): Putative FAD dependent oxidoreductase.
- phnX-phnD-phnC-phnE-COG1063. Sites: TTTGGTCTATACCAAG at -145 (score 5.7); GATGGTCTATACCAAT at -98 (score 5.8). Genes: phnX (nfa35310): Phosphonoacetaldehyde hydrolase (EC 3.11.1.1); phnD (nfa35300): Phosphonate ABC transporter phosphate-binding periplasmic component (TC 3.A.1.9.1); phnC (nfa35290): Phosphonate ABC transporter ATP-binding protein; phnE (nfa35280): Phosphonate ABC transporter permease protein phnE (TC 3.A.1.9.1); COG1063 (nfa35270): Phosphonate catabolism associated alcohol dehydrogenase.
- phnF. Sites: ATTGGTATAGACCATC at -71 (score 5.8); CTTGGTATAGACCAAA at -24 (score 5.7). Genes: phnF (nfa35320): Transcriptional regulator for phosphonate utilization, GntR family.

Biological process: Phosphonate utilization; 2-aminoethylphosphonate utilization
Regulator family: GntR/Others
Regulator locus tag: nfa35320
Regulog: PhnF - Nocardiaceae
